fluorescein isothiocyanate dextran
Oryctolagus cuniculus, Comparative Toxicogenomics Database, MeSH C015219

Effects on cell and tissue processes:
- [Oxygen results in increased transepithelial transport] which results in increased transport of fluorescein isothiocyanate dextran, in Blood-Air Barrier (PMID 1559913)
- [polyethylene glycol-superoxide dismutase co-treated with catalase-polyethylene glycol] inhibits the reaction [[Oxygen results in increased transepithelial transport] which results in increased transport of fluorescein isothiocyanate dextran], in Blood-Air Barrier (PMID 1559913)
